Pathway: glycine biosynthesis
Organism: Methylorubrum extorquens (strain PA1) (Methylobacterium extorquens)

Class: Amino-acid biosynthesis

Sub-pathway: glycine from L-serine
Step 1 of 1: Serine hydroxymethyltransferase, gene glyA (Mext_3171), UniProt A9VYW6, EC 2.1.2.1
  (6R)-5,10-methylene-5,6,7,8-tetrahydrofolate + glycine + H2O = (6S)-5,6,7,8-tetrahydrofolate + L-serine [RHEA:15481]
  Cofactors: pyridoxal 5'-phosphate
  Location: Cytoplasm
  Function: Catalyzes the reversible interconversion of serine and glycine with tetrahydrofolate (THF) serving as the one-carbon carrier. This reaction serves as the major source of one-carbon groups required for the biosynthesis of purines, thymidylate, methionine, and other important biomolecules. Also exhibits THF-independent aldolase activity toward beta-hydroxyamino acids, producing glycine and aldehydes, via a retro-aldol mechanism.
  Evidence for the pathway: by sequence model
